# Ankyloblepharon-ectodermal defects-cleft lip/palate (AEC) syndrome and Rapp-Hodgkin syndrome
KEGG disease H00752
Category: Congenital malformation

Ankyloblepharon-ectodermal defects-cleft lip/palate (AEC) syndrome (also known as Hay-Wells syndrome) and Rapp-Hodgkin syndrome are rare ectodermal dysplasias characterized by ankyloblepharon filiforme adnatum and cleft lip/palate. Ectodermal findings include hair, nail, teeth and sweat gland dystrophies.

[Genes]
* TP63 (tumor protein p63)

[Classification]
* Human diseases in ICD-11 classification > 20 Developmental anomalies > Multiple developmental anomalies or syndromes > LD27  Syndromes with skin or mucosal anomalies as a major feature

[Cross-references]
* ICD-11: LD27.0Y
* MeSH: C535847 C535289
* OMIM: 106260 129400

[References]
* Sutton VR et al. Ankyloblepharon-Ectodermal Defects-Cleft Lip/Palate Syndrome GeneReviews (1993) PMID:20556892 [descritpion, gene]
* Clements SE et al. Rapp-Hodgkin and Hay-Wells ectodermal dysplasia syndromes represent a variable spectrum of the same genetic disorder. Br J Dermatol 163:624-9 (2010) PMID:20491771 [descritpion, gene]
* Tosun G and Elbay U. Rapp-Hodgkin syndrome: clinical and dental findings. J Clin Pediatr Dent 34:71-5 (2009) doi:10.17796/jcpd.34.1.kr015833p1qg6873
